EC 3.2.1.8: endo-1,4-beta-xylanase (BRENDA) (part 17 of 24)
Reaction: (Xylbeta(1-4))n + H2O = (Xylbeta(1-4))n-m + (Xylbeta(1-4))m

Shrestha, P.; Ibanez, A.B.; Bauer, S.; Glassman, S.I.; Szaro, T.M.; Bruns, T.D.; Taylor, J,W. Fungi isolated from Miscanthus and sugarcane: biomass conversion, fungal enzymes, and hydrolysis of plant cell wall polymers (2015), Biotechnol. Biofuels, 8, 38.
Organisms: Alternaria sp., Arthrinium sp., Aspergillus sp., Aureobasidium sp., Bipolaris sp., Cephalosporium sp., Chloridium sp., Cladosporium sp., Cordyceps sp., Dothideomycetes sp., Epicoccum sp., Exophiala sp., Fusarium sp., Microdochium sp., Minimidochium sp. TMS-2011, Neurospora crassa, Phanerodontia chrysosporium, Postia placenta, Trichoderma reesei, Nigrospora sp., Penicillium sp., Phoma sp., Sporothrix sp., Trichoderma sp.
Specific activity: 69 µmol/min/mg (37°C, pH 5.0, release of xylose from xylan, activity in crude-cell-free fungal extracts collected from fungal cultures on Miscanthus cell walls after 2 weeks) [Phanerodontia chrysosporium]; 73 µmol/min/mg (37°C, pH 5.0, activity in crude-cell-free fungal extracts collected from fungal cultures on Miscanthus cell walls after 4 weeks) [Bipolaris sp.]; 83 µmol/min/mg (37°C, pH 5.0, activity in crude-cell-free fungal extracts collected from fungal cultures on Miscanthus cell walls after 8 weeks) [Chloridium sp.]; 83 µmol/min/mg (37°C, pH 5.0, activity in crude-cell-free fungal extracts collected from fungal cultures on Miscanthus cell walls after 8 weeks, Fusarium sp. aff. equiseti, GenBank Accession: HQ630976) [Fusarium sp.]; 102 µmol/min/mg (37°C, pH 5.0, activity in crude-cell-free fungal extracts collected from fungal cultures on Miscanthus cell walls after 8 weeks) [Cordyceps sp.]; 123 µmol/min/mg (37°C, pH 5.0, activity in crude-cell-free fungal extracts collected from fungal cultures on Miscanthus cell walls after 8 weeks, Exophiala sp. aff. salmonis, GenBank Accession: HQ630990) [Nigrospora sp.]; 140 µmol/min/mg (37°C, pH 5.0, activity in crude-cell-free fungal extracts collected from fungal cultures on Miscanthus cell walls after 8 weeks) [Microdochium sp.]; 141 µmol/min/mg (37°C, pH 5.0, activity in crude-cell-free fungal extracts collected from fungal cultures on Miscanthus cell walls after 1 week) [Aureobasidium sp.]; 152 µmol/min/mg (37°C, pH 5.0, activity in crude-cell-free fungal extracts collected from fungal cultures on Miscanthus cell walls after 8 weeks) [Sporothrix sp.]; 164 µmol/min/mg (37°C, pH 5.0, activity in crude-cell-free fungal extracts collected from fungal cultures on Miscanthus cell walls after 8 weeks, Exophiala sp. aff. spinifera, GenBank Accession: HQ631027) [Exophiala sp.]; 175 µmol/min/mg (37°C, pH 5.0, activity in crude-cell-free fungal extracts collected from fungal cultures on Miscanthus cell walls after 1 week, Gibberella sp. aff. moniliformis, Genbank Accession: HQ630966) [Fusarium sp.]; 192 µmol/min/mg (37°C, pH 5.0, activity in crude-cell-free fungal extracts collected from fungal cultures on Miscanthus cell walls after 2 weeks) [Microdochium sp.]; 259 µmol/min/mg (37°C, pH 5.0, activity in crude-cell-free fungal extracts collected from fungal cultures on Miscanthus cell walls after 8 weeks, Trichoderma sp. aff. spirale, GenBank Accession: HQ630962) [Trichoderma sp.]; 264 µmol/min/mg (37°C, pH 5.0, activity in crude-cell-free fungal extracts collected from fungal cultures on Miscanthus cell walls after 4 weeks, Trichoderma sp. aff. spirale, GenBank Accession: HQ630962) [Trichoderma sp.]; 277 µmol/min/mg (37°C, pH 5.0, activity in crude-cell-free fungal extracts collected from fungal cultures on Miscanthus cell walls after 4 weeks) [Cordyceps sp.]; 280 µmol/min/mg (37°C, pH 5.0, activity in crude-cell-free fungal extracts collected from fungal cultures on Miscanthus cell walls after 1 week, Gibberella sp. aff. avenacea, Genbank Accession: HQ630977) [Fusarium sp.]; 300 µmol/min/mg (37°C, pH 5.0, activity in crude-cell-free fungal extracts collected from fungal cultures on Miscanthus cell walls after 8 weeks, Phoma sp. aff. herbarum, GenBank Accession: HQ630963) [Phoma sp.]; 315 µmol/min/mg (37°C, pH 5.0, activity in crude-cell-free fungal extracts collected from fungal cultures on Miscanthus cell walls after 8 weeks, Fusarium sp. aff. proliferatum, GenBank Accession: HQ630965) [Fusarium sp.]; 325 µmol/min/mg (37°C, pH 5.0, activity in crude-cell-free fungal extracts collected from fungal cultures on Miscanthus cell walls after 8 weeks) [Bipolaris sp.]; 360 µmol/min/mg (37°C, pH 5.0, activity in crude-cell-free fungal extracts collected from fungal cultures on Miscanthus cell walls after 8 weeks) [Phanerodontia chrysosporium]; 367 µmol/min/mg (37°C, pH 5.0, activity in crude-cell-free fungal extracts collected from fungal cultures on Miscanthus cell walls after 8 weeks) [Minimidochium sp. TMS-2011]
Specific activity: 373 µmol/min/mg (37°C, pH 5.0, activity in crude-cell-free fungal extracts collected from fungal cultures on Miscanthus cell walls after 2 weeks, Trichoderma sp. aff. spirale, GenBank Accession: HQ630962) [Trichoderma sp.]; 397 µmol/min/mg (37°C, pH 5.0, activity in crude-cell-free fungal extracts collected from fungal cultures on Miscanthus cell walls after 2 weeks, Hypocrea sp. aff. koningii, GenBank Accession: HQ630959) [Trichoderma sp.]; 403 µmol/min/mg (37°C, pH 5.0, activity in crude-cell-free fungal extracts collected from fungal cultures on Miscanthus cell walls after 1 week, Trichoderma sp. aff. spirale, GenBank Accession: HQ630962) [Trichoderma sp.]; 407 µmol/min/mg (37°C, pH 5.0, activity in crude-cell-free fungal extracts collected from fungal cultures on Miscanthus cell walls after 4 weeks, Phoma sp. aff. herbarum, GenBank Accession: HQ630963) [Phoma sp.]; 414 µmol/min/mg (37°C, pH 5.0, activity in crude-cell-free fungal extracts collected from fungal cultures on Miscanthus cell walls after 2 weeks, Gibberella sp. aff. avenacea, Genbank Accession: HQ630977) [Fusarium sp.]; 438 µmol/min/mg (37°C, pH 5.0, activity in crude-cell-free fungal extracts collected from fungal cultures on Miscanthus cell walls after 2 weeks) [Alternaria sp.]; 441 µmol/min/mg (37°C, pH 5.0, activity in crude-cell-free fungal extracts collected from fungal cultures on Miscanthus cell walls after 2 weeks, Fusarium sp. aff. proliferatum, GenBank Accession: HQ630965) [Fusarium sp.]; 509 µmol/min/mg (37°C, pH 5.0, activity in crude-cell-free fungal extracts collected from fungal cultures on Miscanthus cell walls after 4 weeks, Fusarium sp. aff. proliferatum, GenBank Accession: HQ630965) [Fusarium sp.]; 512 µmol/min/mg (37°C, pH 5.0, activity in crude-cell-free fungal extracts collected from fungal cultures on Miscanthus cell walls after 1 week, Fusarium sp. aff. proliferatum, GenBank Accession: HQ630965) [Fusarium sp.]; 539 µmol/min/mg (37°C, pH 5.0, activity in crude-cell-free fungal extracts collected from fungal cultures on Miscanthus cell walls after 4 weeks) [Phoma sp.]; 558 µmol/min/mg (37°C, pH 5.0, activity in crude-cell-free fungal extracts collected from fungal cultures on Miscanthus cell walls after 8 weeks) [Epicoccum sp.]; 576 µmol/min/mg (37°C, pH 5.0, activity in crude-cell-free fungal extracts collected from fungal cultures on Miscanthus cell walls after 1 week, Fusarium sp. aff. aethiopicum, GenBank Accession: HQ630964) [Fusarium sp.]; 582 µmol/min/mg (37°C, pH 5.0, activity in crude-cell-free fungal extracts collected from fungal cultures on Miscanthus cell walls after 2 weeks, Gibberella sp. aff. moniliformis, Genbank Accession: HQ630966) [Fusarium sp.]; 626 µmol/min/mg (37°C, pH 5.0, activity in crude-cell-free fungal extracts collected from fungal cultures on Miscanthus cell walls after 1 week) [Alternaria sp.]; 629 µmol/min/mg (37°C, pH 5.0, activity in crude-cell-free fungal extracts collected from fungal cultures on Miscanthus cell walls after 4 weeks, Gibberella sp. aff. avenacea, Genbank Accession: HQ630977) [Fusarium sp.]; 660 µmol/min/mg (37°C, pH 5.0, activity in crude-cell-free fungal extracts collected from fungal cultures on Miscanthus cell walls after 1 week) [Postia placenta]; 667 µmol/min/mg (37°C, pH 5.0, activity in crude-cell-free fungal extracts collected from fungal cultures on Miscanthus cell walls after 8 weeks, Fusarium sp. aff. aethiopicum, GenBank Accession: HQ630964) [Fusarium sp.]; 689 µmol/min/mg (37°C, pH 5.0, activity in crude-cell-free fungal extracts collected from fungal cultures on Miscanthus cell walls after 2 weeks) [Cladosporium sp.]; 707 µmol/min/mg (37°C, pH 5.0, activity in crude-cell-free fungal extracts collected from fungal cultures on Miscanthus cell walls after 2 weeks) [Aureobasidium sp.]; 723 µmol/min/mg (37°C, pH 5.0, activity in crude-cell-free fungal extracts collected from fungal cultures on Miscanthus cell walls after 2 weeks) [Chloridium sp.]; 738 µmol/min/mg (37°C, pH 5.0, activity in crude-cell-free fungal extracts collected from fungal cultures on Miscanthus cell walls after 8 weeks) [Cladosporium sp.]
Specific activity: 755 µmol/min/mg (37°C, pH 5.0, activity in crude-cell-free fungal extracts collected from fungal cultures on Miscanthus cell walls after 1 week, Hypocrea sp. aff. koningii, GenBank Accession: HQ630959) [Trichoderma sp.]; 769 µmol/min/mg (37°C, pH 5.0, activity in crude-cell-free fungal extracts collected from fungal cultures on Miscanthus cell walls after 4 weeks) [Cladosporium sp.]; 774 µmol/min/mg (37°C, pH 5.0, activity in crude-cell-free fungal extracts collected from fungal cultures on Miscanthus cell walls after 1 week) [Cladosporium sp.]; 796 µmol/min/mg (37°C, pH 5.0, activity in crude-cell-free fungal extracts collected from fungal cultures on Miscanthus cell walls after 2 weeks, Phoma sp. aff. herbarum, GenBank Accession: HQ630963) [Phoma sp.]; 799 µmol/min/mg (37°C, pH 5.0, activity in crude-cell-free fungal extracts collected from fungal cultures on Miscanthus cell walls after 2 weeks, Fusarium sp. aff. aethiopicum, GenBank Accession: HQ630964) [Fusarium sp.]; 844 µmol/min/mg (37°C, pH 5.0, activity in crude-cell-free fungal extracts collected from fungal cultures on Miscanthus cell walls after 2 weeks) [Phoma sp.]; 879 µmol/min/mg (37°C, pH 5.0, activity in crude-cell-free fungal extracts collected from fungal cultures on Miscanthus cell walls after 4 weeks, Fusarium sp. aff. aethiopicum, GenBank Accession: HQ630964) [Fusarium sp.]; 908 µmol/min/mg (37°C, pH 5.0, activity in crude-cell-free fungal extracts collected from fungal cultures on Miscanthus cell walls after 4 weeks) [Chloridium sp.]; 973 µmol/min/mg (37°C, pH 5.0, activity in crude-cell-free fungal extracts collected from fungal cultures on Miscanthus cell walls after 4 weeks, Gibberella sp. aff. moniliformis, Genbank Accession: HQ630966) [Fusarium sp.]; 984 µmol/min/mg (37°C, pH 5.0, activity in crude-cell-free fungal extracts collected from fungal cultures on Miscanthus cell walls after 1 week) [Phoma sp.]; 992 µmol/min/mg (37°C, pH 5.0, activity in crude-cell-free fungal extracts collected from fungal cultures on Miscanthus cell walls after 1 week) [Chloridium sp.]; 1001 µmol/min/mg (37°C, pH 5.0, activity in crude-cell-free fungal extracts collected from fungal cultures on Miscanthus cell walls after 1 week, Arthrinium sp. aff. sacchari, GenBank Accession: HQ630961) [Arthrinium sp.]; 1014 µmol/min/mg (37°C, pH 5.0, activity in crude-cell-free fungal extracts collected from fungal cultures on Miscanthus cell walls after 8 weeks, Gibberella sp. aff. moniliformis, Genbank Accession: HQ630966) [Fusarium sp.]; 1037 µmol/min/mg (37°C, pH 5.0, activity in crude-cell-free fungal extracts collected from fungal cultures on Miscanthus cell walls after 4 weeks) [Aureobasidium sp.]; 1088 µmol/min/mg (37°C, pH 5.0, activity in crude-cell-free fungal extracts collected from fungal cultures on Miscanthus cell walls after 8 weeks) [Phoma sp.]; 1109 µmol/min/mg (37°C, pH 5.0, activity in crude-cell-free fungal extracts collected from fungal cultures on Miscanthus cell walls after 8 weeks) [Penicillium sp.]; 1122 µmol/min/mg (37°C, pH 5.0, release of xylose from xylan, activity in crude-cell-free fungal extracts collected from fungal cultures on Miscanthus cell walls after 8 weeks, Hypocrea sp. aff. lixii, GenBank Accession: HQ630960) [Trichoderma sp.]; 1232 µmol/min/mg (37°C, pH 5.0, activity in crude-cell-free fungal extracts collected from fungal cultures on Miscanthus cell walls after 1 week) [Phanerodontia chrysosporium]; 1257 µmol/min/mg (37°C, pH 5.0, activity in crude-cell-free fungal extracts collected from fungal cultures on Miscanthus cell walls after 8 weeks) [Neurospora crassa]; 1260 µmol/min/mg (37°C, pH 5.0, activity in crude-cell-free fungal extracts collected from fungal cultures on Miscanthus cell walls after 4 weeks) [Penicillium sp.]; 1363 µmol/min/mg (37°C, pH 5.0, activity in crude-cell-free fungal extracts collected from fungal cultures on Miscanthus cell walls after 4 weeks) [Neurospora crassa]; 1382 µmol/min/mg (37°C, pH 5.0, release of xylose from xylan, activity in crude-cell-free fungal extracts collected from fungal cultures on Miscanthus cell walls after 4 weeks, Hypocrea sp. aff. lixii, GenBank Accession: HQ630960) [Trichoderma sp.]
Specific activity: 1386 µmol/min/mg (37°C, pH 5.0, activity in crude-cell-free fungal extracts collected from fungal cultures on Miscanthus cell walls after 8 weeks) [Aspergillus sp.]; 1411 µmol/min/mg (37°C, pH 5.0, activity in crude-cell-free fungal extracts collected from fungal cultures on Miscanthus cell walls after 1 week, Trichoderma sp. aff. atroviride, GenBank Accession: HQ630969) [Trichoderma sp.]; 1459 µmol/min/mg (37°C, pH 5.0, activity in crude-cell-free fungal extracts collected from fungal cultures on Miscanthus cell walls after 1 week) [Aspergillus sp.]; 1460 µmol/min/mg (37°C, pH 5.0, activity in crude-cell-free fungal extracts collected from fungal cultures on Miscanthus cell walls after 4 weeks) [Trichoderma reesei]; 1462 µmol/min/mg (37°C, pH 5.0, release of xylose from xylan, activity in crude-cell-free fungal extracts collected from fungal cultures on Miscanthus cell walls after 1 week, Hypocrea sp. aff. lixii, GenBank Accession: HQ630960) [Trichoderma sp.]; 1484 µmol/min/mg (37°C, pH 5.0, activity in crude-cell-free fungal extracts collected from fungal cultures on Miscanthus cell walls after 8 weeks, Gibberella sp. aff. avenacea, Genbank Accession: HQ630977) [Fusarium sp.]; 1486 µmol/min/mg (37°C, pH 5.0, activity in crude-cell-free fungal extracts collected from fungal cultures on Miscanthus cell walls after 2 weeks, Arthrinium sp. aff. phaeospermum, GenBank Accession: HQ630967) [Arthrinium sp.]; 1489 µmol/min/mg (37°C, pH 5.0, activity in crude-cell-free fungal extracts collected from fungal cultures on Miscanthus cell walls after 8 weeks) [Aureobasidium sp.]; 1536 µmol/min/mg (37°C, pH 5.0, activity in crude-cell-free fungal extracts collected from fungal cultures on Miscanthus cell walls after 1 week, Arthrinium sp. aff. phaeospermum, GenBank Accession: HQ630967) [Arthrinium sp.]; 1597 µmol/min/mg (37°C, pH 5.0, release of xylose from xylan, activity in crude-cell-free fungal extracts collected from fungal cultures on Miscanthus cell walls after 2 weeks, Hypocrea sp. aff. lixii, GenBank Accession: HQ630960) [Trichoderma sp.]; 1620 µmol/min/mg (37°C, pH 5.0, activity in crude-cell-free fungal extracts collected from fungal cultures on Miscanthus cell walls after 8 weeks) [Dothideomycetes sp.]; 1756 µmol/min/mg (37°C, pH 5.0, activity in crude-cell-free fungal extracts collected from fungal cultures on Miscanthus cell walls after 2 weeks) [Penicillium sp.]; 1783 µmol/min/mg (37°C, pH 5.0, activity in crude-cell-free fungal extracts collected from fungal cultures on Miscanthus cell walls after 8 weeks) [Trichoderma reesei]; 1785 µmol/min/mg (37°C, pH 5.0, activity in crude-cell-free fungal extracts collected from fungal cultures on Miscanthus cell walls after 8 weeks, Arthrinium sp. aff. sacchari, GenBank Accession: HQ630961) [Arthrinium sp.]; 1869 µmol/min/mg (37°C, pH 5.0, activity in crude-cell-free fungal extracts collected from fungal cultures on Miscanthus cell walls after 8 weeks) [Alternaria sp.]; 1902 µmol/min/mg (37°C, pH 5.0, activity in crude-cell-free fungal extracts collected from fungal cultures on Miscanthus cell walls after 8 weeks) [Postia placenta]; 1914 µmol/min/mg (37°C, pH 5.0, activity in crude-cell-free fungal extracts collected from fungal cultures on Miscanthus cell walls after 8 weeks, Hypocrea sp. aff. koningii, GenBank Accession: HQ630959) [Trichoderma sp.]; 2051 µmol/min/mg (37°C, pH 5.0, activity in crude-cell-free fungal extracts collected from fungal cultures on Miscanthus cell walls after 4 weeks, Arthrinium sp. aff. sacchari, GenBank Accession: HQ630961) [Arthrinium sp.]; 2117 µmol/min/mg (37°C, pH 5.0, activity in crude-cell-free fungal extracts collected from fungal cultures on Miscanthus cell walls after 1 week) [Penicillium sp.]; 2174 µmol/min/mg (37°C, pH 5.0, activity in crude-cell-free fungal extracts collected from fungal cultures on Miscanthus cell walls after 2 weeks) [Aspergillus sp.]; 2202 µmol/min/mg (37°C, pH 5.0, activity in crude-cell-free fungal extracts collected from fungal cultures on Miscanthus cell walls after 8 weeks, Arthrinium sp. aff. phaeospermum, GenBank Accession: HQ630967) [Arthrinium sp.]
Specific activity: 2304 µmol/min/mg (37°C, pH 5.0, activity in crude-cell-free fungal extracts collected from fungal cultures on Miscanthus cell walls after 4 weeks, Hypocrea sp. aff. koningii, GenBank Accession: HQ630959) [Trichoderma sp.]; 2317 µmol/min/mg (37°C, pH 5.0, activity in crude-cell-free fungal extracts collected from fungal cultures on Miscanthus cell walls after 1 week) [Cephalosporium sp.]; 2350 µmol/min/mg (37°C, pH 5.0, activity in crude-cell-free fungal extracts collected from fungal cultures on Miscanthus cell walls after 2 weeks) [Neurospora crassa]; 2360 µmol/min/mg (37°C, pH 5.0, activity in crude-cell-free fungal extracts collected from fungal cultures on Miscanthus cell walls after 8 weeks) [Cephalosporium sp.]; 2361 µmol/min/mg (37°C, pH 5.0, activity in crude-cell-free fungal extracts collected from fungal cultures on Miscanthus cell walls after 2 weeks, Arthrinium sp. aff. sacchari, GenBank Accession: HQ630961) [Arthrinium sp.]; 2573 µmol/min/mg (37°C, pH 5.0, activity in crude-cell-free fungal extracts collected from fungal cultures on Miscanthus cell walls after 8 weeks, Exophiala sp. aff. salmonis, GenBank Accession: HQ630990) [Exophiala sp.]; 2592 µmol/min/mg (37°C, pH 5.0, activity in crude-cell-free fungal extracts collected from fungal cultures on Miscanthus cell walls after 4 weeks) [Cephalosporium sp.]; 2595 µmol/min/mg (37°C, pH 5.0, activity in crude-cell-free fungal extracts collected from fungal cultures on Miscanthus cell walls after 2 weeks) [Trichoderma reesei]; 2621 µmol/min/mg (37°C, pH 5.0, activity in crude-cell-free fungal extracts collected from fungal cultures on Miscanthus cell walls after 1 week) [Neurospora crassa]; 2643 µmol/min/mg (37°C, pH 5.0, activity in crude-cell-free fungal extracts collected from fungal cultures on Miscanthus cell walls after 4 weeks) [Dothideomycetes sp.]; 2665 µmol/min/mg (37°C, pH 5.0, activity in crude-cell-free fungal extracts collected from fungal cultures on Miscanthus cell walls after 2 weeks, Trichoderma sp. aff. atroviride, GenBank Accession: HQ630969) [Trichoderma sp.]; 2740 µmol/min/mg (37°C, pH 5.0, activity in crude-cell-free fungal extracts collected from fungal cultures on Miscanthus cell walls after 4 weeks) [Aspergillus sp.]; 2873 µmol/min/mg (37°C, pH 5.0, activity in crude-cell-free fungal extracts collected from fungal cultures on Miscanthus cell walls after 1 week) [Trichoderma reesei]; 2895 µmol/min/mg (37°C, pH 5.0, activity in crude-cell-free fungal extracts collected from fungal cultures on Miscanthus cell walls after 8 weeks, Trichoderma sp. aff. atroviride, GenBank Accession: HQ630969) [Trichoderma sp.]; 2906 µmol/min/mg (37°C, pH 5.0, activity in crude-cell-free fungal extracts collected from fungal cultures on Miscanthus cell walls after 4 weeks) [Alternaria sp.]; 2974 µmol/min/mg (37°C, pH 5.0, activity in crude-cell-free fungal extracts collected from fungal cultures on Miscanthus cell walls after 4 weeks, Trichoderma sp. aff. atroviride, GenBank Accession: HQ630969) [Trichoderma sp.]; 2995 µmol/min/mg (37°C, pH 5.0, activity in crude-cell-free fungal extracts collected from fungal cultures on Miscanthus cell walls after 1 week) [Dothideomycetes sp.]; 2997 µmol/min/mg (37°C, pH 5.0, activity in crude-cell-free fungal extracts collected from fungal cultures on Miscanthus cell walls after 2 weeks) [Cephalosporium sp.]; 3085 µmol/min/mg (37°C, pH 5.0, activity in crude-cell-free fungal extracts collected from fungal cultures on Miscanthus cell walls after 2 weeks, Exophiala sp. aff. salmonis, GenBank Accession: HQ630990) [Exophiala sp.]; 3126 µmol/min/mg (37°C, pH 5.0, activity in crude-cell-free fungal extracts collected from fungal cultures on Miscanthus cell walls after 2 weeks) [Dothideomycetes sp.]; 3197 µmol/min/mg (37°C, pH 5.0, activity in crude-cell-free fungal extracts collected from fungal cultures on Miscanthus cell walls after 1 week, Exophiala sp. aff. salmonis, GenBank Accession: HQ630990) [Exophiala sp.]; 3236 µmol/min/mg (37°C, pH 5.0, activity in crude-cell-free fungal extracts collected from fungal cultures on Miscanthus cell walls after 4 weeks) [Epicoccum sp.]
Specific activity: 3264 µmol/min/mg (37°C, pH 5.0, activity in crude-cell-free fungal extracts collected from fungal cultures on Miscanthus cell walls after 4 weeks, Exophiala sp. aff. salmonis, GenBank Accession: HQ630990) [Exophiala sp.]; 3270 µmol/min/mg (37°C, pH 5.0, activity in crude-cell-free fungal extracts collected from fungal cultures on Miscanthus cell walls after 2 weeks) [Epicoccum sp.]; 3525 µmol/min/mg (37°C, pH 5.0, activity in crude-cell-free fungal extracts collected from fungal cultures on Miscanthus cell walls after 4 weeks, Arthrinium sp. aff. phaeospermum, GenBank Accession: HQ630967) [Arthrinium sp.]; 4027 µmol/min/mg (37°C, pH 5.0, activity in crude-cell-free fungal extracts collected from fungal cultures on Miscanthus cell walls after 1 week) [Epicoccum sp.]
Localisation: extracellular [Neurospora crassa, Aspergillus sp., Penicillium sp., Exophiala sp., Trichoderma reesei, Phanerodontia chrysosporium, Cladosporium sp., Alternaria sp., Fusarium sp., Aureobasidium sp., Chloridium sp., Trichoderma sp., Phoma sp., Postia placenta, Bipolaris sp., Epicoccum sp., Dothideomycetes sp., Microdochium sp., Nigrospora sp., Arthrinium sp., Cephalosporium sp., Sporothrix sp., Minimidochium sp. TMS-2011, Cordyceps sp.]
pH optimum: 5 (assay at) [Neurospora crassa, Aspergillus sp., Penicillium sp., Exophiala sp., Trichoderma reesei, Phanerodontia chrysosporium, Cladosporium sp., Alternaria sp., Fusarium sp., Aureobasidium sp., Chloridium sp., Trichoderma sp., Phoma sp., Postia placenta, Bipolaris sp., Epicoccum sp., Dothideomycetes sp., Microdochium sp., Nigrospora sp., Arthrinium sp., Cephalosporium sp., Sporothrix sp., Minimidochium sp. TMS-2011, Cordyceps sp.]
Temperature optimum: 37 °C (assay at) [Neurospora crassa, Aspergillus sp., Penicillium sp., Exophiala sp., Trichoderma reesei, Phanerodontia chrysosporium, Cladosporium sp., Alternaria sp., Fusarium sp., Aureobasidium sp., Chloridium sp., Trichoderma sp., Phoma sp., Postia placenta, Bipolaris sp., Epicoccum sp., Dothideomycetes sp., Microdochium sp., Nigrospora sp., Arthrinium sp., Cephalosporium sp., Sporothrix sp., Minimidochium sp. TMS-2011, Cordyceps sp.]

Yang, W.; Bai, Y.; Yang, P.; Luo, H.; Huang, H.; Meng, K.; Shi, P.; Wang, Y.; Yao, B. A novel bifunctional GH51 exo-alpha-L-arabinofuranosidase/endo-xylanase from Alicyclobacillus sp. A4 with significant biomass-degrading capacity (2015), Biotechnol. Biofuels, 8, 197.
Organisms: Alicyclobacillus sp.
Protein: A0A0P0ISK8 (cf. EC 3.2.1.55)
Substrates and products: the enzyme is an arabinofuranose that may also act as xylanosidase. The enzyme additionally releases xylobiose and xylotriose from wheat arabinoxylan and is active on xylooligosaccharides (xylohexaose 1.2/mM/min, xylopentaose 6.9/mM/min, and xylotetraose 19.7/mM/min), however a lower level of activity; wheat arabinoxylan + H2O -> xylobiose + xylotriose + ?; xylohexaose + H2O -> ?; xylopentaose + H2O -> ?; xylotetraose + H2O -> ?
kcat/KM: 0.02 mM-1 s-1 for xylohexaose (pH 6.0, 60°C); 0.12 mM-1 s-1 for xylopentaose (pH 6.0, 60°C); 0.33 mM-1 s-1 for xylotetraose (pH 6.0, 60°C)
pH optimum: 6
Temperature optimum: 60 °C
Cloning: expression in Escherichia coli
Application: degradation (Abf51A shows greater synergistic effect in combination with xylanase (2.92fold) on wheat arabinoxylan degradation than other reported enzymes, the amounts of arabinose, xylose, and xylobiose are all increased in comparison to that by the enzymes acting individually)
Names used: Abf51A

Gomez, S.; Payne, A.M.; Savko, M.; Fox, G.C.; Shepard, W.E.; Fernandez, F.J.; Cristina Vega, M. Structural and functional characterization of a highly stable endo-beta-1,4-xylanase from Fusarium oxysporum and its development as an efficient immobilized biocatalyst (2016), Biotechnol. Biofuels, 9, 191.
Organisms: Fusarium oxysporum f. sp. vasinfectum, Fusarium oxysporum f. sp. vasinfectum 25433
Protein: X0M5X0 [Fusarium oxysporum f. sp. vasinfectum, Fusarium oxysporum f. sp. vasinfectum 25433]
Substrates and products: 4-O-methyl-D-glucurono-D-xylan + H2O -> xylo-oligosaccharides + ? (substrate dyed with Remazol brilliant blue R) [Fusarium oxysporum f. sp. vasinfectum, Fusarium oxysporum f. sp. vasinfectum 25433]
Metals and ions: Ca2+ (activation by divalent cation up to 40% at 1 mM, in decreasing order of activation effect: Mg2+, Ni2+, Co2+, Ca2+, Mn2+ and Zn2+) [Fusarium oxysporum f. sp. vasinfectum]; Co2+ (activation by divalent cation up to 40% at 1 mM, in decreasing order of activation effect: Mg2+, Ni2+, Co2+, Ca2+, Mn2+ and Zn2+) [Fusarium oxysporum f. sp. vasinfectum]; Mg2+ (activation by divalent cation up to 40% at 1 mM, in decreasing order of activation effect: Mg2+, Ni2+, Co2+, Ca2+, Mn2+ and Zn2+) [Fusarium oxysporum f. sp. vasinfectum]; Mn2+ (activation by divalent cation up to 40% at 1 mM, in decreasing order of activation effect: Mg2+, Ni2+, Co2+, Ca2+, Mn2+ and Zn2+) [Fusarium oxysporum f. sp. vasinfectum]; Ni2+ (activation by divalent cation up to 40% at 1 mM, in decreasing order of activation effect: Mg2+, Ni2+, Co2+, Ca2+, Mn2+ and Zn2+) [Fusarium oxysporum f. sp. vasinfectum]; Zn2+ (activation by divalent cation up to 40% at 1 mM, in decreasing order of activation effect: Mg2+, Ni2+, Co2+, Ca2+, Mn2+ and Zn2+) [Fusarium oxysporum f. sp. vasinfectum]
KM: 40 mM for 4-O-methyl-D-glucurono-D-xylan (pH 8.0, 40°C) [Fusarium oxysporum f. sp. vasinfectum]
kcat: 0.27 s-1 for 4-O-methyl-D-glucurono-D-xylan (pH 8.0, 40°C) [Fusarium oxysporum f. sp. vasinfectum]
kcat/KM: 6.27 mM-1 s-1 for 4-O-methyl-D-glucurono-D-xylan (pH 8.0, 40°C) [Fusarium oxysporum f. sp. vasinfectum]
Subunits: x * 21200, SDS-PAGE [Fusarium oxysporum f. sp. vasinfectum]
Molecular weight: 21200 Da [Fusarium oxysporum f. sp. vasinfectum]
pH optimum: 7-8 (substrate 4-O-methyl-D-glucurono-D-xylan) [Fusarium oxysporum f. sp. vasinfectum]
Organic solvents: 1-ethyl-3-methylimidazolium acetate (ionic liquid, no inhibition up to 15% w/v) [Fusarium oxysporum f. sp. vasinfectum]
Crystal structure: Xyl2 at 1.56 A resolution and in complex with methyl-xylopyranoside at 2.84 A resolution. Xyl2 folds into the characteristic GH11 xylanase fold consisting of a highly twisted beta-sandwich core that comprises 14 beta-strands and is further stabilized by a single alpha-helix in the opposite side of the active site. The hydrogen bonding interactions between methyl-xylopyranoside and residues Glu85, Ser126, Tyr170 and Tyr176 are all located in a cavity encircled by the side chains of Pro5 and the side chains of Trp18, Asn44 and Pro125 [Fusarium oxysporum f. sp. vasinfectum]
Cloning: expression in Escherichia coli [Fusarium oxysporum f. sp. vasinfectum]
Application: degradation (immobilizazion of enzyme on various supports. Most active immobilized enzyme is achieved when Xyl2 is covalently bound to low functionalized agarose matrices, poorer activity is observed for Xyl2 immobilized on highly functionalized agarose or on nickel-affinity resin) [Fusarium oxysporum f. sp. vasinfectum]
Names used: FOTG_15646 [Fusarium oxysporum f. sp. vasinfectum]; XYL2 [Fusarium oxysporum f. sp. vasinfectum]

Zhao, L.; Geng, J.; Guo, Y.; Liao, X.; Liu, X.; Wu, R.; Zheng, Z.; Zhang, R. Expression of the Thermobifida fusca xylanase Xyn11A in Pichia pastoris and its characterization (2015), BMC Biotechnol., 15, 18.
Organisms: Thermobifida fusca
Protein: Q47QL8
Substrates and products: beechwood xylan + H2O -> xylotriose + xylotetraose + xylopentaose + ? (product: about 19.9% xylobiose, 33.6% xylotetraose, 40.6% xylopentaose plus some xylose and xylobiose)
Specific activity: 516 µmol/min/mg (recombinant protein with His-tag, pH 8.0, 80°C); 557 µmol/min/mg (recombinant wild-type protein, pH 8.0, 80°C)
Localisation: extracellular
pH optimum: 8 (recombinant protein, both with and without His-tag)
pH range: 6-9 (more than 60% of maximum activity, recombinant protein, both with and without His-tag)
Temperature optimum: 80 °C (recombinant protein, both with and without His-tag)
Temperature range: 60-80 °C (more than 60% of maximum activity, recombinant protein, both with and without His-tag)
Thermal stability: 90 °C (30 min, more than 10% residual activity, recombinant protein, both with and without His-tag)
Cloning: expression in Pichia pastoris
Names used: Tfu_1213; Xyn11A

Deshmukh, R.A.; Jagtap, S.; Mandal, M.K.; Mandal, S.K. Purification, biochemical characterization and structural modelling of alkali-stable beta-1,4-xylan xylanohydrolase from Aspergillus fumigatus R1 isolated from soil (2016), BMC Biotechnol., 16, 11.
Organisms: Aspergillus fumigatus, Aspergillus fumigatus R1
Substrates and products: birchwood xylan + H2O -> xylo-oligosaccharides + ? [Aspergillus fumigatus, Aspergillus fumigatus R1]
KM: for birchwood xylan (Km value 11.7 mg/ml, pH 5.0, 50°C) [Aspergillus fumigatus]
Specific activity: 38200 µmol/min/mg (pH 5.0, 50°C) [Aspergillus fumigatus]
Function: physiological function (highest xylanase production (208 IU/ml) in 96 h occurs using 1% rice bran as the only carbon source) [Aspergillus fumigatus]
Subunits: x * 24500, mass spectrometry, x* 25000, SDS-PAGE [Aspergillus fumigatus]
Molecular weight: 24500 Da [Aspergillus fumigatus]
pH optimum: 5 [Aspergillus fumigatus]
Temperature optimum: 50 °C [Aspergillus fumigatus]
pI: 6.3 (calculated) [Aspergillus fumigatus]
pH stability: 9 (1 h, 37°C, 70% residual activity) [Aspergillus fumigatus]
Thermal stability: 60 °C (30 min, 40% residual activity) [Aspergillus fumigatus]
Crystal structure: homology modeling of structure [Aspergillus fumigatus]

Ganju, R. K.; Vithayathil, P. J.; Murthy, S. K. Purification and characterization of two xylanases from Chaetomium thermophile var. coprophile (1989), Can. J. Microbiol., 35, 836-842.
Organisms: Thermochaetoides thermophila
Protein: var. coprophile
Substrates and products: xylan + H2O -> xylobiose + xylotriose + ? (product: xylanase I produces mainly xylobiose and xylotriose. Xylanase II produces mainly xylobiose)
KM: for xylan (0.55 mg/ml, xylanase I. 0.1 mg/ml, xylanase II)
Localisation: extracellular
Molecular weight: 7000 Da (xylanase II); 26000 Da (xylanase I)
pH optimum: 4.8-6.4 (xylanase I); 5.4-6 (xylanase II)
Temperature optimum: 60 °C (xylanase II); 70 °C (xylanase I)
Thermal stability: 50 °C (stable for 24 h, xylanase I, xylanase II)
Names used: xylanase I; xylanase II

Wikiera, A.; Mika, M.; Starzy?ska-Janiszewska, A.; Stodolak, B. Endo-xylanase and endo-cellulase-assisted extraction of pectin from apple pomace (2016), Carbohydr. Polym., 142, 199-205.
Organisms: Trichoderma viride
Source tissue: commercial preparation
Application: food industry (extraction of pectins from apple pomace with monoactive preparation of endoxylanase and endocellulase. Endoxylanase application results in the highest extraction efficiency of pectins (19.8%). The obtained polymer was characterised by a very high molecular mass, high level of neutral sugars (mainly arabinose, galactose and glucose), and very high degree of pectin methylation (73.4). The simultaneous application of both enzymatic preparations results in their cooperation, leading to a decrease of both the extraction efficiency and the molecular mass of pectin. This pectin is distinguished by the highest GalA (74.7%) and rhamnose contents)